Adh5, alcohol dehydrogenase 5 (class III), chi polypeptide (Rattus norvegicus)
============================================================

Lipid-related gene in the LIPID MAPS Proteome Database (LMP013646). Gene ID 100145871. UniProt P12711.

Map Location: 2q44
EC Number: 1.1.1.1
Catalytic Activity: An alcohol + NAD(+) = an aldehyde or ketone + NADH.
Catalytic Activity: S-(hydroxymethyl)glutathione + NAD(P)(+) = S- formylglutathione + NAD(P)H.
Cofactor: Name=Zn(2+); Xref=ChEBI:CHEBI:29105; Evidence= ; Note=Binds 2 Zn(2+) ions per subunit. ;
Function: Class-III ADH is remarkably ineffective in oxidizing ethanol, but it readily catalyzes the oxidation of long-chain primary alcohols and the oxidation of S-(hydroxymethyl) glutathione.
Similarity: Belongs to the zinc-containing alcohol dehydrogenase family. Class-III subfamily
Subcellular Location: Cytoplasm.
Subunit: Homodimer.
KEGG pathways: Carbon metabolism; Chemical carcinogenesis; Degradation of aromatic compounds; Drug metabolism - cytochrome P450; Fatty acid degradation; Glycolysis / Gluconeogenesis; Metabolic pathways; Metabolism of xenobiotics by cytochrome P450; Retinol metabolism; Tyrosine metabolism
GO function: S-(hydroxymethyl)glutathione dehydrogenase activity (IEA); alcohol dehydrogenase (NAD) activity (IDA); fatty acid binding (IEA); formaldehyde dehydrogenase activity (IEA); zinc ion binding (IEA)
GO process: aging (IEP); ethanol catabolic process (IDA); ethanol oxidation (IEA); formaldehyde catabolic process (IEA); peptidyl-cysteine S-nitrosylation (IEA); positive regulation of blood pressure (IEA); respiratory system process (IEA); response to lipopolysaccharide (IEA); response to nitrosative stress (IEA); response to redox state (IEA); retinoid metabolic process (IEA)
GO component: cytoplasm (IDA); extracellular vesicular exosome (IEA); mitochondrion (IEA); nucleus (IDA)
Domains: Alcohol dehydrogenase GroES-like; Alcohol dehydrogenase class III/S-(hydroxymethyl)glutathione dehydrogenase; Alcohol dehydrogenase superfamily, zinc-type; Alcohol dehydrogenase, C-terminal; Alcohol dehydrogenase, zinc-type, conserved site; GroES (chaperonin 10)-like; NAD(P)-binding domain